Organism: Canis lupus familiaris
Source: PhosphoSitePlus kinase-substrate dataset
Notation: residue and position, then seven residues on each side, with modifiable residues in lower case

Substrates (1):
- DES (desmin): S32 PLGsPLGsPVFPRAG in Filament_head (in vivo, human kinase); S28 AGGFPLGsPLGsPVF in Filament_head (in vivo, human kinase)

Kinase: GSK3A (glycogen synthase kinase 3 alpha)
